Ortholog: copine 1/2/3
KEGG ortholog K24524
Symbol: CPNE1_2_3

Functional classification:
  KEGG Orthology (KO) > Brite Hierarchies > Protein families: signaling and cellular processes > Domain-containing proteins not elsewhere classified
  Domain-containing proteins not elsewhere classified > Von Willebrand domain-containing proteins > VWA domain-containing proteins

Genes in model organisms:
  Homo sapiens (human): CPNE2, CPNE3, CPNE1
  Mus musculus (house mouse): Cpne2, Cpne1, Cpne3
  Rattus norvegicus (rat): Cpne3, Cpne1, Cpne2
  Danio rerio (zebrafish): cpne1, cpne3, cpne2

References:
  Perestenko PV et al. Copines-1, -2, -3, -6 and -7 show different calcium-dependent intracellular membrane translocation and targeting. FEBS J 277:5174-89 (2010) PMID:21087455
  Creutz CE et al. The copines, a novel class of C2 domain-containing, calcium-dependent, phospholipid-binding proteins conserved from Paramecium to humans. J Biol Chem 273:1393-402 (1998) PMID:9430674
